LDB2 (Homo sapiens): relations recorded in Comparative Toxicogenomics Database
This database curates links between chemicals and genes. Its gene-to-gene pairs are inferred by rule, often only because both genes are linked to the same chemical, so the cited papers may not show a direct effect.

LDB2 has its expression controlled by INS [PMID 28628672]; NOG [PMID 27188386].
LDB2 is affected by 3-isobutyl-1-methyl-7H-xanthine [PMID 28628672]; Aflatoxin B2 alpha [PMID 30157460]; Arsenic Trioxide [PMID 26705709]; CGP 52608 [PMID 28238834]; O-methyleugenol [PMID 32234424]; Vitamin E [PMID 19244175]; aflatoxin B1 [PMID 20106945, 30157460]; benzo[a]pyrene [PMID 20106945, 27195522, 27901495, 32234424]; benzo[a]pyrene diol epoxide I [PMID 20382639]; bisphenol A [PMID 28628672, 29275510, 31601247, 37105096]; cadmium atom [PMID 35301059]; cocaine [PMID 12629581]; cyclosporin A [PMID 20106945]; dexamethasone [PMID 28628672]; dorsomorphin [PMID 27188386]; doxorubicin [PMID 29803840]; fulvestrant [PMID 31601247]; indometacin [PMID 28628672]; methylmercury chloride [PMID 28001369]; nickel atom [PMID 25583101]; paracetamol [PMID 21420995]; phenylmercury acetate [PMID 26272509, 27188386]; trichostatin A [PMID 24935251, 26272509, 27188386]; triclosan [PMID 30510588]; valproic acid [PMID 23179753, 24383497, 24935251, 25979313, 26272509, 27188386].
LDB2 is affected by vorinostat [PMID 26272509, 27188386]; zoledronic acid [PMID 24714768].
LDB2 is in a complex with RORA.